NFS1: pathway-derived functional interactions
Reactome functional interaction network. Organism: Homo sapiens.

- NFS1 acts on [catalysis, shared input] LYRM7, UQCRFS1.
- NFS1 acts on [catalysis] MOCS3.
- NFS1 acts on and is acted on by [activation, catalysis, shared input] FDX1, FDX2.
- NFS1 is acted on by [activation] HSCB, HSPA9.
- NFS1 is acted on by [catalysis, same complex, shared input] FXN.
- NFS1 is functionally linked, without direction, to [same complex] ISCU, LYRM4.
- NFS1 is functionally linked, without direction, to [shared input] ISCA1, ISCA2, SDHAF1, SDHAF3, SDHB.